# T-box(Ile) regulon

Organism: Streptococcus dysgalactiae subsp. equisimilis GGS_124
Source: RegPrecise 3
Regulator type: RNA regulatory element
Size: 1 genes in 1 operons
Method: comparative genomics reconstruction; positions are relative to the first gene's start codon

Regulated operons:
Operon ileS
  Element: ATTTAAGATATAGAA... at -271 (score 76.6)
  ileS (SDEG_1499): Isoleucyl-tRNA synthetase (EC 6.1.1.5)

Biological process: Amino acid metabolism
Effector: Ile-tRNA
Regulator family: RF00230
Regulog: T-box(Ile) - Streptococcaceae
